Thermodynamics of the reactions of tetrahydroxypteridine cycloisomerase (EC 5.5.1.3), NIST TECRDB

tetrahydroxypteridine(aq) = xanthine-8-carboxylate(aq)
  McNutt W.S.; Damle S.P.; J. Biol. Chem.; 239 4272 (1964). Method: radioactivity. Buffer: Tris (0.07 mol dm-3) + HCl.
  - K' 620, T 296.15 K, pH 7.5, rating C